A KEGG ortholog group

[Functional classification]
  KEGG Orthology (KO) > Brite Hierarchies > Viral protein families > Viral proteins
  Viral proteins > dsDNA viruses (phages) > Escherichia phage

This ortholog is Escherichia phage integrase.
KEGG ortholog K21039
Symbol: int
EC: 2.7.7.-, 3.1.-.-

[Cross-references]
  COG: COG0582
  GO: 0008907

[References]
  Van Duyne GD. Lambda integrase: armed for recombination. Curr Biol 15:R658-60 (2005) PMID:16139195
